Ortholog: very-long-chain ceramide synthase
KEGG ortholog K04709
Symbol: LAG1, LAC1
EC: 2.3.1.297

Reactions catalysed:
- Acyl-CoA + Sphinganine <=> CoA + Dihydroceramide (R06517)
- C26-CoA + Phytosphingosine <=> CoA + Phytoceramide (R06527)

Pathways:
- Sphingolipid metabolism (map00600)
- Metabolic pathways (map01100)

Modules:
- Ceramide biosynthesis (M00094)
- Sphingosine biosynthesis (M00099)

Functional classification:
- Enzymes > 2. Transferases > 2.3  Acyltransferases > 2.3.1  Transferring groups other than aminoacyl groups > 2.3.1.297  very-long-chain ceramide synthase

Genes in model organisms:
- Saccharomyces cerevisiae (budding yeast): LAG1, LAC1
- Schizosaccharomyces pombe (fission yeast): lac1, lag1

Cross-references:
- COG: COG5058
- GO: 0050291

References:
- Schorling S et al. Lag1p and Lac1p are essential for the Acyl-CoA-dependent ceramide synthase reaction in Saccharomyces cerevisae. Mol Biol Cell 12:3417-27 (2001) doi:10.1091/mbc.12.11.3417
